anthrax lethal factor endopeptidase
EC 3.4.24.83
Class: Hydrolases > Acting on peptide bonds (peptidases) > Metalloendopeptidases
Also called: lethal toxin

[Reaction]
Preferred amino acids around the cleavage site can be denoted BBBBxHx!H, in which B denotes Arg or Lys, H denotes a hydrophobic amino acid, and x is any amino acid. The only known protein substrates are mitogen-activated protein (MAP) kinase kinases

[Comment]
From the bacterium Bacilus anthracis that causes anthrax. One of three proteins that are collectively termed anthrax toxin. Cleaves several MAP kinase kinases near their N-termini, preventing them from phosphorylating the downstream mitogen-activated protein kinases. In peptidase family M34.

[Orthologs]
anthrax lethal toxin endopeptidase (lef, K08645)

[History]
EC 3.4.24.83 created 2003

[References]
Pannifer AD et al. Crystal structure of the anthrax lethal factor. Nature 414:229-33 (2001) PMID:11700563
